Organism: Homo sapiens
Source: UniProt tissue, tissue

Members (2):
1. HEPN1, PEG10

Category: Hepatocellular carcinomas (HCC)